MNXR167421: reaction in the MetaNetX namespace

Reaction: hexadecanoyl-CoA + hexadecane-1,2-diol = 2-hydroxyhexadecyl hexadecanoate + CoA
Mass and charge balanced.

The same reaction in each source database:
- Rhea 38171: hexadecane-1,2-diol + hexadecanoyl-CoA = 2-hydroxyhexadecyl hexadecanoate + CoA
